Organism: African swine fever virus (isolate Warthog/Namibia/Wart80/1980) (ASFV)

Member: Thymidylate kinase, gene TMK (War-046), UniProt P0C8G2, EC 2.7.4.9
  dTMP + ATP = dTDP + ADP [RHEA:13517]
  Function: Catalyzes the conversion of dTMP to dTDP.

Pathway: dTTP biosynthesis (pyrimidine metabolism) in African swine fever virus (isolate Warthog/Namibia/Wart80/1980) (ASFV).
